ammonium nitrate
Homo sapiens, Comparative Toxicogenomics Database, MeSH C006568

Ammonium nitrate results in increased expression of protein:
- IL1B (PMID 29953848)
